SNR54 (SGD:S000006445)
GO-CAM causal activity model. Organism: Saccharomyces cerevisiae S288C.

Annotated activities:
- SNR54 acts in rRNA methylation [PMID 10024243]
- SNR54 has rRNA 2'-O-ribose methylation guide activity [PMID 10024243]
Other statements:
- SNR54 (located in nucleolus) [PMID 10024243]
- SNR54 (part of box C/D methylation guide snoRNP complex) [PMID 10024243]